# GPBP1L1
Organism: Homo sapiens
Identifier: Q9HC44
Protein name: Vasculin-like protein 1

Regulation collected from pathway and interaction resources:
Signalling regulators without a cited paper, each activates GPBP1L1: CDKL5, GSK3B, PRKCA, PRP4K, STK17A [Wang]; CLK2 [PhosphoNetworks, Wang]
FOXP3 (Forkhead box protein P3) regulates transcription of GPBP1L1 [HTRIdb; PMID 20554955]
Binding partners, no direction known: CNOT11 [HINT, HuRI, IntAct; PMID 33961781, 32296183]; EIF3E [HINT, HPRD, IntAct, SPIKE; PMID 33961781, 16189514, 17145710]; EWSR1 [HPRD, SPIKE; PMID 16189514, 17145710]; PLEKHF2 [HPRD, SPIKE; PMID 16189514, 17145710]

Intercellular roles and location: intracellular